PGM2 (Homo sapiens): relations recorded in Comparative Toxicogenomics Database
This database curates links between chemicals and genes. Its gene-to-gene pairs are inferred by rule, often only because both genes are linked to the same chemical, so the cited papers may not show a direct effect.

PGM2 has its expression controlled by FGF2 [PMID 37664457]; NOG [PMID 27188386]; PPARA [PMID 19710929]; TGFB1 [PMID 30165855].
PGM2 has its state changed by CXCL8 [PMID 25435355, 28238931]; HSPA1A [PMID 25435355, 31730894].
PGM2 is affected by 17beta-estradiol [PMID 30165855]; 17beta-hydroxy-17-methylestra-4,9,11-trien-3-one [PMID 17152098]; 17beta-hydroxy-5alpha-androstan-3-one [PMID 29581250]; 2,2',4,4'-Tetrabromodiphenyl ether [PMID 31675489]; 2,3,7,8-tetrachlorodibenzodioxine [PMID 17101203, 19770486]; 2,4,6-tribromophenol [PMID 31675489]; 2,4-dibromophenyl 2,4,6-tribromophenyl ether [PMID 31675489]; 3,3',5,5'-tetrabromobisphenol A [PMID 31675489]; Arsenic Trioxide [PMID 25419056]; Bisphenol B [PMID 34186270]; CGP 52608 [PMID 28238834]; FR900359 [PMID 37730182]; Resveratrol [PMID 23557933]; acrylamide [PMID 32763439]; aflatoxin B1 [PMID 27153756]; aristolochic acid A [PMID 33212167]; atrazine [PMID 22378314]; benzo[a]pyrene [PMID 25435355, 27901495]; benzo[a]pyrene diol epoxide I [PMID 26238291]; bisphenol A [PMID 31601247, 31675489, 34186270, 35999755]; bisphenol F [PMID 34186270]; caffeine [PMID 35688186]; cobalt dichloride [PMID 19320972]; cyclosporin A [PMID 20106945, 25562108]; decabromodiphenyl ether [PMID 31675489].
PGM2 is affected by dicrotophos [PMID 28302478]; disodium selenite [PMID 18175754]; dorsomorphin [PMID 27188386]; fulvestrant [PMID 31601247]; hydrogen peroxide [PMID 18951874]; hydroquinone O-beta-D-glucopyranoside [PMID 17103032]; ivermectin [PMID 32959892]; kojic acid [PMID 16595896]; nickel atom [PMID 23195993, 25583101]; paracetamol [PMID 21420995]; phenylmercury acetate [PMID 26272509, 27188386]; pirinixic acid [PMID 19710929]; quercetin [PMID 21632981]; sunitinib [PMID 31533062]; temozolomide [PMID 31758290]; valproic acid [PMID 23179753, 24383497, 24935251, 25979313, 27188386].
PGM2 is in a complex with RORA.